PHOSPHO-EVGS (cpd29505) in ModelSEED biochemistry

Formed in:
- MONOMER0-4185 <=> PHOSPHO-EVGS (rxn28760)
Consumed in:
- EVGA-MONOMER + PHOSPHO-EVGS <=> EVGS-MONOMER + PHOSPHO-EVGA (rxn27850)